7-chlorokynurenic acid
Rattus norvegicus, Comparative Toxicogenomics Database, MeSH C057013

Interactions in context:
- 7-chlorokynurenic acid inhibits the reaction [Cocaine results in increased phosphorylation of and results in increased activity of CAMK2A protein] (PMID 17609678)

Effects on cell and tissue processes:
- 7-chlorokynurenic acid inhibits the reaction [Glycine results in increased cell surface receptor signaling pathway], in Cerebral Cortex, Cell Membrane (PMID 30769291)
